Ethylene biosynthesis via S-adenosyl-L-methionine in Dianthus caryophyllus (Carnation) (Clove pink)

Class: Alkene biosynthesis

Sub-pathway: ethylene from S-adenosyl-L-methionine
Step 1 of 2: 1-aminocyclopropane-1-carboxylate synthase, gene ACS2, UniProt P27486, EC 4.4.1.14
  S-adenosyl-L-methionine = 1-aminocyclopropane-1-carboxylate + S-methyl-5'-thioadenosine + H(+) [RHEA:21744]
  Cofactors: pyridoxal 5'-phosphate
  Function: Catalyzes the formation of 1-aminocyclopropane-1-carboxylate, a direct precursor of ethylene in higher plants.
Step 2 of 2: Probable 1-aminocyclopropane-1-carboxylate oxidase, gene ACO, UniProt P31528, EC 1.14.17.4
  1-aminocyclopropane-1-carboxylate + L-ascorbate + O2 = ethene + L-dehydroascorbate + hydrogen cyanide + CO2 + 2 H2O [RHEA:23640]
  Cofactors: Fe cation
